Pathway figure: Common signaling pathways in liver disease (primarily HCC) and the kinase inhibitors aimed at these pathways
Paper: Drug Discovery in Liver Disease Using Kinome Profiling. Bingting Yu, et al. Int J Mol Sci. 2021 Mar;22(5):2623. PMC7961955, F7
Text mining of the figure suggests these Homo sapiens genes: EGFR, SRC, RET, FLT3, KIT, AXL, MTOR

Caption: Common signaling pathways in liver disease (primarily HCC) and the kinase inhibitors aimed at these pathways. Receptor tyrosine kinase (RTK) inhibitors are the main group of kinase inhibitors currently used in clinical practice. Most RTKs activate common downstream pathways: the JAK/STAT pathway, the mitogenic Ras/Raf/MEK/ERK pathway, and the PI3K/PKB survival pathway. These pathways show considerable overlap, with Src activating several of their members, and the guanine nucleotide exchange factor SOS being a target for both the adaptor protein Grb (activated via RTKs) and the oncogene Bcr-Abl (Figure based on [,]).
